Caption: Depletion of the NAD cofactor leads to suppression of metabolic flux over numerous essential NAD-dependent pathways. A stronger early response was observed in pathways where multiple consecutive steps required NAD(P) cofactors as illustrated by several examples from [13C]glucose (13C-Glc) labeling and GC-MS metabolite profiling studies (for additional data, see in the supplemental material). In a simplified diagram of central metabolism, metabolites are shown by abbreviations in circles as follows: 3PG, 3-phosphoglycerate; Asp, aspartate; Thr, threonine; Ile, isoleucine; PEP, phosphoenolpyruvate; Tyr, tyrosine; Phe, phenylalanine; Ser, serine; Gly, glycine; Ac-CoA, acetyl-coenzyme A (acetyl-CoA); KG, α-ketoglutarate; Cit, citrate; Suc, succinate; Fum, fumarate; Mal, malate; OAA, oxaloacetate; Glu, glutamate; Glc, glucose; C16, C16:0 fatty acid; C24, C24:0 fatty acid. Redox reactions utilizing NAD(H) or NADP(H) cofactors are marked by a red arrow. Dashed lines reflect multiple reactions. In graphs A to E, the percentages of de novo synthesis from glucose versus other biosynthetic, salvage, or recycling fluxes are compared for samples without (white bars) and with (gray bars) knockdown of NadD. Analyzed samples were typically obtained at 6 h postinduction by ATc (except for C16 and C24, where measurements at 6 and 8 h are indicated) when the growth rates of induced and noninduced cells remained comparable (as described for the lower panel in ). Induction of NadE typically showed similar effects. (A) Chorismate pathway. (B) Serine and glycine synthesis. (C) Amino acids derived from aspartate. (D) Fatty acid synthesis. (E) tricarboxylic acid (TCA) cycle.
Paper: Metabolic and Bactericidal Effects of Targeted Suppression of NadD and NadE Enzymes in Mycobacteria. Irina A. Rodionova, et al. mBio. 2014 Jan-Feb;5(1):e00747-13. PMC3944813, F4
Pathway figure: Depletion of the NAD cofactor leads to suppression of metabolic flux over numerous essential NAD-dependent pathways
